RSM23 (SGD:S000003097)
GO-CAM causal activity model. Organism: Saccharomyces cerevisiae S288C.

Annotated activities:
- RSM23 acts in mitochondrial translation [curator inference: PMID 11278769]
- RSM23 has structural constituent of ribosome [direct assay: PMID 11278769]
Other statements:
- RSM23 (located in mitochondrion) [high throughput direct assay: PMID 24769239]
- RSM23 (part of mitochondrial small ribosomal subunit) [direct assay: PMID 11278769]